Integration of the Ala anti-obesity signaling pathway
Preventive and Ameliorative Effects of Alanine Supplementation on High-Fat Diet–Induced Obesity and Metabolic Dysfunction via the Gut–Liver–Adipose Axis in C57BL/6J Mice. Yutong Sun, et al. Foods. 2026 Mar;15(5). PMC12984193, F7

Schematic diagram of the integration of the Ala anti-obesity signaling pathway. The diagram integrates findings from gut microbiota analysis and tissue-specific molecular assays. Alanine supplementation acts through two converging pathways: the indirect gut–immune axis (left, dashed lines) and alanine remodels the gut microbiota by enriching beneficial Acinetobacter and reducing Lachnospiraceae_NK4A136_group. This microbial shift reduces systemic proinflammatory cytokines, thereby creating a permissive environment for metabolic signaling. Absorbed Ala directly acts on host cells (hepatocytes/adipocytes). Center: these two pathways converge to activate a hierarchical signaling cascade. p-AMPK acts as the primary initiator, which subsequently activates SIRT1. The combined action of the AMPK/SIRT1 axis, coupled with reduced inflammatory inhibition, restores insulin signaling via p-AKT. In the liver, this cascade suppresses gluconeogenesis (Pepck, G6pc) and lipogenesis (Fas, Acc) while promoting fatty acid oxidation (Cpt1, Ppara). In adipose tissue, improved p-AKT signaling enhances GLUT4-mediated glucose uptake and reduces adiposity. Green boxes = downregulation; red boxes = upregulation. Arrows = strong direct stimulation; dashed arrows = indirect or multi-step association

Automatic matches of the figure's words to Homo sapiens gene names (unchecked): FAS, SIRT1, PPARA, CCL2, ICAM1, CD68, LPL
